Extrafollicular B cell responses correlate with neutralizing antibodies and morbidity in COVID-19
Extrafollicular B cell responses correlate with neutralizing antibodies and morbidity in COVID-19. Matthew C. Woodruff, et al. Nat Immunol. ;21(12):1506-1516. PMC7739702, F4

Center table summarizes documented features of EF responses in primary infection and highlights open questions about the formation of memory and long-lived ASC responses as a result of pathway activation to be answered in follow up studies.
